NRP2-VEGFD complex, heparin dependent
Homo sapiens, CORUM

VEGFC and VEGFD, both interact with NRP2, VEGF-C in a heparin-independent and VEGF-D in a heparin-dependent manner. This suggests a mechanism by which NRP2 functions in the development of the lymphatic vasculature. VEGFD colocalizes with NRP2 in endocytotic vesicles.

Functions: angiogenesis; receptor-mediated endocytosis; cell surface receptor protein tyrosine kinase signaling pathway; transport vesicle; vascular endothelial growth factor signaling pathway
Cell line: HDMVEC cells
Purification: affinity chromatography technology; imaging technique
Reference: PMID 16816121

Subunits (2):
- NRP2 (neuropilin 2): Neuropilin-2
- VEGFD (vascular endothelial growth factor D): Vascular endothelial growth factor D
